2-methylbutanoyl-LovF (cpd36440) in ModelSEED biochemistry

formula C19H34N3O9PR2S, charge 0; SMILES *[NH2+][C@@H](COP(=O)([O-])OCC(C)(C)[C@@H](O)C(=O)NCCC(=O)NCCSC(=O)[C@@H](C)CC)C(*)=O

Synonyms: O-[S-2-methylbutenoylpantetheine-4'-phosphoryl]serine residue; O-[S-2-methylbutyrylpantetheine-4'-phosphoryl]serine(1-) residue

MetaCyc 2-methylbutanoyl-LovF; ChEBI 82764

Formed in:
- 2 NADPH + S-Adenosyl-L-methionine + 3 H+ + 2 Malonyl-CoA + ACP <=> H2O + 2 NADP + 2 CoA + 2 CO2 + S-Adenosyl-homocysteine + 2-methylbutanoyl-LovF (rxn44577, EC 2.3.1.244)
Consumed in:
- monacolin J acid + 2-methylbutanoyl-LovF <=> ACP + lovastatin acid (rxn44334, EC 2.3.1.238)